Lipoteichoic acid biosynthesis in Streptococcus sanguinis (strain SK36)

Class: Cell wall biogenesis

Member: D-alanyl carrier protein, gene dltC (SSA_2332), UniProt A3CR85
  Location: Cytoplasm
  Function: Carrier protein involved in the D-alanylation of lipoteichoic acid (LTA). The loading of thioester-linked D-alanine onto DltC is catalyzed by D-alanine--D-alanyl carrier protein ligase DltA. The DltC-carried D-alanyl group is further transferred to cell membrane phosphatidylglycerol (PG) by forming an ester bond, probably catalyzed by DltD. D-alanylation of LTA plays an important role in modulating the properties of the cell wall in Gram-positive bacteria, influencing the net charge of the cell wall.
  Evidence for the pathway: by sequence model
